microRNA: hsa-miR-373-3p
Species: Homo sapiens
Database: DIANA-TarBase

Experimentally supported targets (48):
- HIF1AN (hypoxia inducible factor 1 subunit alpha inhibitor)
- MRPL18 (mitochondrial ribosomal protein L18)
- GTPBP2 (GTP binding protein 2)
- DHX15 (DEAH-box helicase 15)
- CCND1 (cyclin D1)
- TXNIP (thioredoxin interacting protein)
- ZBTB5 (zinc finger and BTB domain containing 5)
- AHNAK (AHNAK nucleoprotein)
- CNIH3 (cornichon family AMPA receptor auxiliary protein 3)
- PRKAA1 (protein kinase AMP-activated catalytic subunit alpha 1)
- CNOT6 (CCR4-NOT transcription complex subunit 6)
- ZNFX1 (zinc finger NFX1-type containing 1)
- CXCL8 (C-X-C motif chemokine ligand 8)
- CDCA8 (cell division cycle associated 8)
- DYRK3 (dual specificity tyrosine phosphorylation regulated kinase 3)
- GLO1 (glyoxalase I)
- SH3RF1 (SH3 domain containing ring finger 1)
- VEGFA (vascular endothelial growth factor A)
- NUP153 (nucleoporin 153)
- CSDE1 (cold shock domain containing E1)
- RPRD2 (regulation of nuclear pre-mRNA domain containing 2)
- PLAGL2 (PLAG1 like zinc finger 2)
- PLXNA1 (plexin A1)
- SPRY4 (sprouty RTK signaling antagonist 4)
- LIF (LIF interleukin 6 family cytokine)
- HIF1A (hypoxia inducible factor 1 subunit alpha)
- PDS5A (PDS5 cohesin associated factor A)
- ANKRD52 (ankyrin repeat domain 52)
- PHC3 (polyhomeotic homolog 3)
- LPXN (leupaxin)
- PIKFYVE (phosphoinositide kinase, FYVE-type zinc finger containing)
- CENPF (centromere protein F)
- CCN2 (cellular communication network factor 2)
- DDX21 (DExD-box helicase 21)
- ARL6IP1 (ARL6 interacting reticulophagy regulator 1)
- RPL5 (ribosomal protein L5)
- CAV1 (caveolin 1)
- G2E3 (G2/M-phase specific E3 ubiquitin protein ligase)
- TNRC6A (trinucleotide repeat containing adaptor 6A)
- KIF11 (kinesin family member 11)
- COPS8 (COP9 signalosome subunit 8)
- XPO5 (exportin 5)
- PTGS2 (prostaglandin-endoperoxide synthase 2)
- CNOT1 (CCR4-NOT transcription complex subunit 1)
- ASAP2 (ArfGAP with SH3 domain, ankyrin repeat and PH domain 2)
- ARHGAP35 (Rho GTPase activating protein 35)
- SP3 (Sp3 transcription factor)
- PLOD2 (procollagen-lysine,2-oxoglutarate 5-dioxygenase 2)
